Pronephros development enabled by tmsb4x Drer
Organism: Danio rerio
Type: Gene Ontology causal activity model
Gene products: tmsb4x

Activities:
1. activity of tmsb4x [mutant phenotype: PMID 32750455]
   is causally upstream of or within pronephros development [mutant phenotype: PMID 32750455]